5-aminosalicylate 1,2-dioxygenase
KEGG ortholog K23019
Symbol: mabB
EC: 1.13.11.86

## Functional classification
  KEGG Orthology (KO) > Not Included in Pathway or Brite > Unclassified: metabolism > Enzymes with EC numbers
  Enzymes > 1. Oxidoreductases > 1.13  Acting on single donors with incorporation of molecular oxygen (oxygenases) > 1.13.11  With incorporation of two atoms of oxygen > 1.13.11.86  5-aminosalicylate 1,2-dioxygenase

## Cross-references
  COG: COG3435

## References
  Yu H et al. Novel Gene Encoding 5-Aminosalicylate 1,2-Dioxygenase from Comamonas sp. Strain QT12 and Catalytic Properties of the Purified Enzyme. J Bacteriol 200:e00395-17 (2018) doi:10.1128/JB.00395-17
